MNXR166148: (S)-canadine synthase

Reaction: reduced [NADPH--hemoprotein reductase] (MNXM1090405) + (S)-tetrahydrocolumbamine (MNXM1303) + O2 (MNXM735438) = oxidized [NADPH--hemoprotein reductase] (MNXM1090406) + (S)-canadine (MNXM1610) + 2 H2O (WATER)
Not balanced or not checked.
Compounds:
- reduced [NADPH--hemoprotein reductase] (MNXM1090405; rheaG:11964)
- (S)-tetrahydrocolumbamine (MNXM1303; chebi:17772), C20H23NO4, charge 0, SMILES COC1=CC2=C(C=C1O)[C@@H]1CC3=C(CN1CC2)C(OC)=C(OC)C=C3
- O2 (MNXM735438; chebi:15379), O2, charge 0, SMILES O=O
- oxidized [NADPH--hemoprotein reductase] (MNXM1090406; rheaG:11965)
- (S)-canadine (MNXM1610; chebi:16592), C20H21NO4, charge 0, SMILES COC1=CC=C2C[C@H]3C4=CC5=C(C=C4CCN3CC2=C1OC)OCO5
- H2O (WATER; mnx:WATER), H2O, charge 0, SMILES [H]O[H]
EC numbers: 1.14.19.68 ((S)-canadine synthase)

The same reaction in each source database:
- Rhea 21456: (S)-tetrahydrocolumbamine + reduced [NADPH--hemoprotein reductase] + O2 = (S)-canadine + oxidized [NADPH--hemoprotein reductase] + 2 H2O + H(+)
